microRNA: mmu-miR-322-3p
Species: Mus musculus
Database: miRTarBase
Content: experimentally tested microRNA to target interactions; genes are those of the organism named

Repressed targets with strong evidence (1):
- Cdx2 (caudal type homeobox 2): Luciferase reporter assay, Western blotting, Immunoprecipitaion (IP), Immunofluorescence, qRT-PCR; PMID 32907860
